Organism: Homo sapiens
Type: enzyme
General function: Involved in carboxy-lyase activity
Domains: Pyridoxal_deC (PF00282)

Associated metabolites:
Pyridoxal 5'-phosphate

Gene Ontology:
Function: catalytic activity; pyridoxal phosphate binding; cofactor binding; binding; carboxy-lyase activity; lyase activity; carbon-carbon lyase activity
Process: metabolic process; cellular metabolic process; carboxylic acid metabolic process; oxoacid metabolic process; organic acid metabolic process

Protein: Cysteine sulfinic acid decarboxylase, isoform CRA_c (gene CSAD, UniProt Q9Y602, HMDBP09006, locus 12q13.11-q14.3); also called SubName: Cysteine sulfinic acid decarboxylase-related protein 1